Tetrahydrofolate interconversion in Jannaschia sp. (strain CCS1)

Class: One-carbon metabolism

Member: Formate--tetrahydrofolate ligase, gene fhs (Jann_0981), UniProt Q28TR4, EC 6.3.4.3
  (6S)-5,6,7,8-tetrahydrofolate + formate + ATP = (6R)-10-formyltetrahydrofolate + ADP + phosphate [RHEA:20221]
  Evidence for the pathway: by sequence model
Member: Bifunctional protein FolD, gene folD (Jann_0983), UniProt Q28TR2, EC 1.5.1.5, 3.5.4.9
  (6R)-5,10-methylene-5,6,7,8-tetrahydrofolate + NADP(+) = (6R)-5,10-methenyltetrahydrofolate + NADPH [RHEA:22812]
  (6R)-5,10-methenyltetrahydrofolate + H2O = (6R)-10-formyltetrahydrofolate + H(+) [RHEA:23700]
  Evidence for the pathway: by sequence model
Member: Serine hydroxymethyltransferase, gene glyA (Jann_2991), UniProt Q28N04, EC 2.1.2.1
  (6R)-5,10-methylene-5,6,7,8-tetrahydrofolate + glycine + H2O = (6S)-5,6,7,8-tetrahydrofolate + L-serine [RHEA:15481]
  Cofactors: pyridoxal 5'-phosphate
  Location: Cytoplasm
  Evidence for the pathway: by sequence model
